SYK: innate immunity interactions
Curated in InnateDB. Organism: Homo sapiens.

CD22 interacts with SYK (physical association). anti bait coimmunoprecipitation, B cell, Burkitt lymphoma cell line, PMID 8627166; affinity chromatography technology, PMID 8627166
CD33 interacts with SYK (physical association). pull down, promyelocytic leukemia cell line, PMID 17947393; anti bait coimmunoprecipitation, mononuclear cell, acute myeloid leukemia cell, PMID 12763134
CD3G physically interacts with SYK (physical interaction). coimmunoprecipitation, natural killer cell, peripheral blood mononuclear cell, PMID 11493682
CEACAM3 interacts with SYK (physical association). anti bait coimmunoprecipitation, neutrophil, PMID 17506820; anti bait coimmunoprecipitation, promyelocytic leukemia cell line, PMID 27038042
CLEC1B physically interacts with SYK (physical interaction). gst pull down, platelet, blood, PMID 16174766
CTTN interacts with SYK (physical association). affinity chromatography technology, PMID 8636079; coimmunoprecipitation, lymphocyte, chronic myeloid leukemia cell line, PMID 8636079; proximity ligation assay, PMID 25241761
CTTN physically interacts with SYK (physical interaction). coimmunoprecipitation, platelet, blood, PMID 10438543; coimmunoprecipitation, platelet, blood, PMID 11389697
Complex of 3 interactors (physical association). anti tag coimmunoprecipitation, B cell, Burkitt lymphoma cell line, PMID 8627166
Complex of 3 interactors (physical association). pull down, myeloblast, promyelocytic leukemia cell line, PMID 12387735
GP1BA physically interacts with SYK (physical interaction). gst pull down, platelet, blood, PMID 10477689
MYD88 physically interacts with SYK (physical interaction). coimmunoprecipitation, monocyte, peripheral blood, PMID 17228323
PAK2 physically interacts with SYK (physical interaction). anti tag coimmunoprecipitation, kidney, PMID 14673144
PLCG2 physically interacts with SYK (physical interaction). coimmunoprecipitation, myeloblast, promyelocytic leukemia cell line, PMID 16449524; gst pull down, platelet, blood, PMID 10469124
Phosphorylation of FCGR2A by SYK (phosphorylation; FCGR2A as enzyme target, SYK as enzyme). protein kinase assay, neutrophil, blood, PMID 9268059
Phosphorylation of VAV1 by SYK (phosphorylation; VAV1 as enzyme target, SYK as enzyme). protein kinase assay, myeloblast, promyelocytic leukemia cell line, PMID 11331248
Phosphorylation of LCP2 by SYK (phosphorylation; SYK as enzyme, LCP2 as enzyme target). anti tag coimmunoprecipitation, kidney cell line, PMID 15388330
Phosphorylation of SYK by SYK (phosphorylation; SYK as enzyme, SYK as enzyme target). in-gel kinase assay, fibroblast, kidney cell line, PMID 10617633; protein kinase assay, platelet, blood, PMID 10438543
SELPLG interacts with SYK (physical association). pull down, myeloblast, promyelocytic leukemia cell line, PMID 12387735
SLC9A3R1 physically interacts with SYK (physical interaction). two hybrid, PMID 15467753; anti tag coimmunoprecipitation, fibroblast, kidney cell line, PMID 15467753; gst pull down, PMID 15467753
SYK interacts with Clec7a (physical association). pull down, B-cell lymphoma cell, PMID 15845454
SYK interacts with LYN (physical association). coimmunoprecipitation, PMID 7831290; affinity chromatography technology, PMID 7831290
SYK interacts with PTPN6 (physical association). anti bait coimmunoprecipitation, mononuclear cell, acute myeloid leukemia cell, PMID 12763134; affinity chromatography technology, PMID 10072516; affinity chromatography technology, PMID 10747947
SYK physically interacts with CBL (physical interaction). anti tag coimmunoprecipitation, fibroblast, kidney cell line, PMID 10617633; coimmunoprecipitation, myeloblast, promyelocytic leukemia cell line, PMID 11331248; isothermal titration calorimetry, PMID 18273061; x-ray crystallography, PMID 18273061; enzymatic study, PMID 11742985; pull down, PMID 9857068; pull down, PMID 10617633; enzymatic study, PMID 15556646; pull down, PMID 15536084
SYK physically interacts with CD247 (physical interaction). coimmunoprecipitation, T cell, T-lymphocyte cell line, PMID 7522230
SYK physically interacts with FCER1G (physical interaction). gst pull down, platelet, blood, PMID 8663460; coimmunoprecipitation, platelet, blood, PMID 8663460; pull down, PMID 8071371; far western blotting, basophilic leukemia cell line, PMID 8071371
SYK physically interacts with FCGR1A (physical interaction; FCGR1A dna). anti tag coimmunoprecipitation, fibroblast, kidney cell line, PMID 15136586; coimmunoprecipitation, platelet, blood, PMID 10477689; gst pull down, platelet, blood, PMID 10477689
SYK physically interacts with FCGR2A (physical interaction). anti tag coimmunoprecipitation, fibroblast, kidney cell line, PMID 15136586; gst pull down, platelet, blood, PMID 8663460; gst pull down, neutrophil, blood, PMID 9268059; pull down, PMID 9268059
SYK physically interacts with FYN (physical interaction). gst pull down, platelet, blood, PMID 10477689; pull down, PMID 9535867
SYK physically interacts with LYN (physical interaction). gst pull down, platelet, blood, PMID 10477689; pull down, PMID 7831290
SYK physically interacts with PIK3R1 (physical interaction). coimmunoprecipitation, monocyte, blood, PMID 16921024; pull down, PMID 15536084; two hybrid, PMID 15536084
SYK physically interacts with TLR4 (physical interaction). coimmunoprecipitation, neutrophil, PMID 14699155; coimmunoprecipitation, monocyte, peripheral blood, PMID 17228323
TRAF6 physically interacts with SYK (physical interaction). coimmunoprecipitation, fibroblast, nasal polyp, PMID 11418661
VAV1 physically interacts with SYK (physical interaction). gst pull down, myeloblast, promyelocytic leukemia cell line, PMID 11331248; coimmunoprecipitation, myeloblast, promyelocytic leukemia cell line, PMID 11331248; enzymatic study, PMID 11331248; two hybrid, PMID 8986718; pull down, PMID 8986718; two hybrid, PMID 11262396